Pathway figure: Circadian clock system involved in regulating photoperiodic flowering in Arabidopsis, soybean, and rice
Paper: The Regulatory Networks of the Circadian Clock Involved in Plant Adaptation and Crop Yield. Hang Xu, et al. Plants (Basel). 2023 May;12(9). PMC10181312, F2
Text mining of the figure suggests these Homo sapiens genes: COP1, ELF3, PRR5, PRR9, PRR7, EHD1, RFT1

Caption: The circadian clock system involved in regulating photoperiodic flowering in Arabidopsis, soybean, and rice. (A) In Arabidopsis, the circadian clock components affect the flowering process mainly by regulating CDFs and the GI-CO-FT module transcriptionally and post-transcriptionally. (B) The GI-CO-FT signaling pathway is conserved in rice, which is known as the OsGI-Hd1-Hd3a/ RFT1 module. Rice also has some unique components and pathways that modulate the heading date, such as Hd1, Ehd1, and Ghd7, which are also regulated by the circadian clock. (C) Similarly, there is a conserved flowering regulation pathway named the GI (E2)-CO-FT module in soybean. Besides, the GI (E2)-CO-E1-FT module also exists in soybean. COP1, CONSTITUTIVELY PHOTOMORPHOGENIC1; FT1a, FLOWERING LOCUS T 1a; COL1a, CO-like gene1a; COL1b, CO-like gene1b; E1L, E1-like gene
